Transcription factor: TCF3 (transcription factor 3)
Species: Homo sapiens
Database: HTRIdb
Content: experimentally verified transcription factor binding to human genes, grouped by technique and paper

Chromatin Immunoprecipitation, PMID 15118068 (1):
SCT

Chromatin Immunoprecipitation, PMID 15138269 (1):
CDKN2A

Chromatin Immunoprecipitation, PMID 21212793 (1):
- CD38 (CD38 molecule)

Electrophoretic Mobility Shift Assay, PMID 11739509 (1):
CR2

Electrophoretic Mobility Shift Assay, PMID 15473256 (1):
- NFKBIL1 (NFKB inhibitor like 1)
